Equation: D-gluconate + NAD(+) = 5-dehydro-D-gluconate + NADH + H(+)
Left side:
- D-gluconate: CHEBI:18391; formula C6H11O7, charge -1; SMILES O=C([O-])[C@H](O)[C@@H](O)[C@H](O)[C@H](O)CO
- NAD(+) [NAD(1−)]: CHEBI:57540; formula C21H26N7O14P2, charge -1; SMILES NC(=O)c1ccc[n+]([C@@H]2O[C@H](COP(=O)([O-])OP(=O)([O-])OC[C@H]3O[C@@H](n4cnc5c(N)ncnc54)[C@H](O)[C@@H]3O)[C@@H](O)[C@H]2O)c1
Right side:
- 5-dehydro-D-gluconate: CHEBI:58143; formula C6H9O7, charge -1; SMILES O=C(CO)[C@@H](O)[C@H](O)[C@@H](O)C(=O)[O-]
- NADH [NADH(2−)]: CHEBI:57945; formula C21H27N7O14P2, charge -2; SMILES NC(=O)C1=CN([C@@H]2O[C@H](COP(=O)([O-])OP(=O)([O-])OC[C@H]3O[C@@H](n4cnc5c(N)ncnc54)[C@H](O)[C@@H]3O)[C@@H](O)[C@H]2O)C=CC1
- H(+) [hydron]: CHEBI:15378; formula H, charge 1; SMILES [H+]
Reaction SMILES (left to right): O=C([O-])[C@H](O)[C@@H](O)[C@H](O)[C@H](O)CO.NC(=O)C1=CC=C[N+]([C@@H]2O[C@H](COP(=O)([O-])OP(=O)([O-])OC[C@H]3O[C@@H](N4C=NC5=C4N=CN=C5N)[C@H](O)[C@@H]3O)[C@@H](O)[C@H]2O)=C1>>O=C(CO)[C@@H](O)[C@H](O)[C@@H](O)C(=O)[O-].NC(=O)C1=CN([C@@H]2O[C@H](COP(=O)([O-])OP(=O)([O-])OC[C@H]3O[C@@H](N4C=NC5=C4N=CN=C5N)[C@H](O)[C@@H]3O)[C@@H](O)[C@H]2O)C=CC1.[H+]
Status: approved, chemically balanced.

Enzymes curated in Swiss-Prot (2 proteins, 2 organisms):
- Escherichia coli (strain K12): idnO (P0A9P9; experimental; PMID:9658018)
- Escherichia coli O6:H1 (strain CFT073 / ATCC 700928 / UPEC): idnO (P0A9Q0; by similarity)

Literature: PMID:19177572

Enzyme classification: EC 1.1.1.69, gluconate 5-dehydrogenase
Gene Ontology function: GO:0008874 gluconate 5-dehydrogenase [NAD(P)+] activity
Cross-references: EcoCyc GLUCONATE-5-DEHYDROGENASE-RXN; MetaCyc GLUCONATE-5-DEHYDROGENASE-RXN; KEGG R01738
Rhea entry RHEA:23940.
